Pathway: dimethylallyl diphosphate biosynthesis
Organism: Rhodococcus jostii (strain RHA1)

Class: Isoprenoid biosynthesis

Sub-pathway: dimethylallyl diphosphate from (2E)-4-hydroxy-3-methylbutenyl diphosphate
Step 1 of 1: 4-hydroxy-3-methylbut-2-enyl diphosphate reductase, gene ispH (RHA1_ro05870), UniProt Q0S489, EC 1.17.7.4
  isopentenyl diphosphate + 2 oxidized [2Fe-2S]-[ferredoxin] + H2O = (2E)-4-hydroxy-3-methylbut-2-enyl diphosphate + 2 reduced [2Fe-2S]-[ferredoxin] + 2 H(+) [RHEA:24488]
  dimethylallyl diphosphate + 2 oxidized [2Fe-2S]-[ferredoxin] + H2O = (2E)-4-hydroxy-3-methylbut-2-enyl diphosphate + 2 reduced [2Fe-2S]-[ferredoxin] + 2 H(+) [RHEA:24825]
  Cofactors: [4Fe-4S] cluster
  Function: Catalyzes the conversion of 1-hydroxy-2-methyl-2-(E)-butenyl 4-diphosphate (HMBPP) into a mixture of isopentenyl diphosphate (IPP) and dimethylallyl diphosphate (DMAPP). Acts in the terminal step of the DOXP/MEP pathway for isoprenoid precursor biosynthesis.
  Evidence for the pathway: by sequence model
